Pathway figure: An Aza-[3 + 3] Pathway to Azaphenalenes and Quinolizidines
Paper: Aza- and Carbo-[3 + 3] Annulations of Exo-Cyclic Vinylogous Amides and Urethanes. Synthesis of Tetrahydroindolizidines and An Unexpected Formation of Hexahydroquinolines. Sunil K. Ghosh, et al. Tetrahedron. ;64(5):883-893. PMC2330326, S3
